Organism: Homo sapiens
Source: CORUM
Cell line: HL60 cells
Purification: affinity chromatography technology; reverse phase chromatography
Reference: PMID 2173696

Subunits (2):
- LTA (lymphotoxin alpha): Lymphotoxin-alpha
- TNFRSF1B (TNF receptor superfamily member 1B): Tumor necrosis factor receptor superfamily member 1B

Complex: LTA-TNFRSF1B complex
TNF-alpha (TNF), mainly expressed by activated macrophages, as well as TNF-beta (LTA; Lymphotoxin-alpha, produced by activated lymphocytes), bind specifically to either TNF-R1 (TNFRSF1A) or TNF-R2 (TNFRSF1B) receptor on the cell surface of HL60 cells (PMID: 1322675; 2173696).
Synonyms: TNF-beta-TNF-R2 complex
Functions: tumor necrosis factor receptor superfamily complex; tumor necrosis factor receptor activity; tumor necrosis factor-mediated signaling pathway
